Exporters of unknown function

Organism: Bacillus subtilis 168
Source: SubtiWiki functional category

Genes and their functions:
- ycbN (BSU_02570): unknown
   product: ABC transporter (ATP-binding protein)
- ycbO (BSU_02580): unknown
   localization: cell membrane (according to UniProt)
- yclH (BSU_03730): unknown
   product: ABC transporter (ATP-binding protein)
   localization: membrane associated (via yclI) [PMID 10092453]
- yclI (BSU_03740): unknown
   product: ABC transporter (membrane protein)
   localization: cell membrane (according to UniProt)
- ydbJ (BSU_04490): unknown
   product: ABC transporter (ATP-binding protein)
   localization: membrane associated (via ydbK) [PMID 10092453]
- ydbK (BSU_04500): unknown
   product: ABC transporter (membrane protein)
   localization: cell membrane (according to UniProt)
- yfiB (BSU_08210): unknown
   product: ABC transporter (ATP-binding protein)
   localization: cell membrane [PMID 10092453]
- yfiC (BSU_08220): unknown
   product: ABC transporter (membrane protein)
   localization: cell membrane [PMID 10092453]
- ygaD (BSU_08690): export of polymiyxin B
   product: ABC-type exporter for polymyxin B
   reaction: binding and export of polymyxin B [PMID 39924090]
   localization: cell membrane [PMID 10092453]
- yhaP (BSU_09900): unknown
   product: ABC transporter (membrane protein)
   localization: cell membrane (Septum) [PMID 16479537]
- yhaQ (BSU_09890): unknown
   product: ABC transporter (ATP-binding protein)
   localization: membrane associated (via yhaP) [PMID 10092453]
- yhcE (BSU_09050): unknown
   product: ABC transporter (membrane protein)
   localization: cell membrane (according to UniProt)
- yhcG (BSU_09070): unknown
   product: ABC transporter (ATP-binding protein)
   localization: membrane (via yhcE) [PMID 10092453]
- yhcH (BSU_09080): unknown
   product: ABC transporter (ATP-binding protein)
   localization: membrane associated (via yhcI) [PMID 10092453]
- yhcI (BSU_09090): unknown
   product: ABC transporter (membrane protein)
   localization: cell membrane (according to UniProt)
- yknU (BSU_14320): unknown
   product: ABC transporter (ATP-binding protein)
   localization: cell membrane [PMID 10092453]
- yknV (BSU_14330): unknown
   product: ABC transporter (membrane protein)
   localization: cell membrane [PMID 10092453]
- ythP (BSU_30010): unknown
   product: ABC transporter (ATP-binding protein)
- ythQ (BSU_30000): unknown
   product: ABC transporter (membrane protein)
   localization: cell membrane (according to UniProt)
- yvfR (BSU_34090): unknown
   product: ABC transporter (ATP-binding protein)
   localization: plasma membrane (according to UniProt)
- yvfS (BSU_34080): unknown
   product: ABC transporter (transmembrane subunit)
   localization: cell membrane (according to UniProt)
- yvrN (BSU_33260): unknown
   product: ABC transporter (membrane protein)
   localization: cell membrane (according to UniProt)
- yvrO (BSU_33270): unknown
   product: ABC transporter (ATP-binding protein)
   modification: phosphorylated on Arg-161 [PMID 22517742]
   localization: membrane associated (via yvrN) [PMID 10092453]
- ywjA (BSU_37230): unknown
   product: ABC transporter (ATP-binding protein)
   localization: cell membrane (according to UniProt)
- yybJ (BSU_40620): unknown
   product: ABC transporter (ATP-binding protein)
- yybK (BSU_40610): unknown
   product: ABC transporter (membrane protein)
- yybL (BSU_40600): unknown
   product: ABC transporter (permease)

Parent categories: Cellular processes > Transporters > ABC transporters > Exporters
